cyp21a2 (ZFIN:ZDB-GENE-070103-6)
GO-CAM causal activity model. Organism: Danio rerio.

Annotated activities:
- cyp21a2 acts causally upstream of or within glucocorticoid biosynthetic process [mutant phenotype: PMID 28938470]